Reaction: NADH + H+ + 3-Bromopyruvate <-> NAD+ + 3-Bromolactate (SABIO-RK)

Lactobacillus delbrueckii subsp. bulgaricus: D-lactate dehydrogenase (EC 1.1.1.28).
  - 3-Bromopyruvate + NADH + H+ => 3-Bromolactate + NAD+; recombinant; pH 5.5, 25 °C; kcat 1115 s^-1, kcat/Km(3-Bromopyruvate) 1.23e+05 M^-1 s^-1, Km(3-Bromopyruvate) 0.0072 M, concentration(NADH) 0.0002 M, kcat 885 s^-1
Lactobacillus delbrueckii subsp. bulgaricus: D-lactate dehydrogenase (EC 1.1.1.28), ldhA (P26297). Source: Glutamate 264 modulates the pH dependence of the NAD(+)-dependent D-lactate dehydrogenase (PMID 1356978).
  - 3-Bromopyruvate + H+ + NADH => 3-Bromolactate + NAD+; recombinant; pH 7.5, 25 °C; Km(3-Bromopyruvate) 0.01 M, concentration(NADH) 0.0002 M, kcat/Km(3-Bromopyruvate) 5.4e+04 M^-1 s^-1, kcat 540 s^-1
  - 3-Bromopyruvate + H+ + NADH => NAD+ + 3-Bromolactate
  - NADH + H+ + 3-Bromopyruvate => NAD+ + 3-Bromolactate
Lactobacillus delbrueckii subsp. bulgaricus: D-lactate dehydrogenase (EC 1.1.1.28), ldhA (P26297). Source: Primary structure, physicochemical properties, and chemical modification of NAD(+)-dependent D-lactate dehydrogenase. Evidence for the presence of Arg-235, His-303, Tyr-101, and Trp-19 at or near the active site (PMID 1569100).
  - NADH + 3-Bromopyruvate + H+ => NAD+ + 3-Bromolactate; pH 7.5, 25 °C; concentration(NADH) 0.0002 M, Km(3-Bromopyruvate) 0.006 M, kcat/Km(3-Bromopyruvate) 9.1e+04 M^-1 s^-1, kcat 546 s^-1
Lactobacillus helveticus: D-lactate dehydrogenase (EC 1.1.1.28), P30901. Source: Cloning and overexpression of Lactobacillus helveticus D-lactate dehydrogenase gene in Escherichia coli (PMID 1396685).
  - NADH + 3-Bromopyruvate + H+ => NAD+ + 3-Bromolactate; pH 7.5, 25 °C; kcat 830 s^-1, Km(3-Bromopyruvate) 0.013 M, kcat/Km(3-Bromopyruvate) 6.4e+04 M^-1 s^-1, concentration(NADH) 0.00014 M